L-arginine biosynthesis in Campylobacter curvus (strain 525.92)

Class: Amino-acid biosynthesis

Sub-pathway: L-arginine from L-ornithine and carbamoyl phosphate
Step 2 of 3: Argininosuccinate synthase, gene argG (Ccur92_10220), UniProt A7GYN4, EC 6.3.4.5
  L-citrulline + L-aspartate + ATP = 2-(N(omega)-L-arginino)succinate + AMP + diphosphate + H(+) [RHEA:10932]
  Location: Cytoplasm
  Evidence for the pathway: by sequence model
Step 3 of 3: Argininosuccinate lyase, gene argH (Ccur92_05460), UniProt A7GXA8, EC 4.3.2.1
  2-(N(omega)-L-arginino)succinate = fumarate + L-arginine [RHEA:24020]
  Location: Cytoplasm
  Evidence for the pathway: by sequence model

Sub-pathway: N(2)-acetyl-L-ornithine from L-glutamate
Step 2 of 4: Acetylglutamate kinase, gene argB (Ccur92_07480), UniProt A7GXW0, EC 2.7.2.8
  N-acetyl-L-glutamate + ATP = N-acetyl-L-glutamyl 5-phosphate + ADP [RHEA:14629]
  Location: Cytoplasm
  Function: Catalyzes the ATP-dependent phosphorylation of N-acetyl-L-glutamate.
  Evidence for the pathway: by sequence model
Step 3 of 4: N-acetyl-gamma-glutamyl-phosphate reductase, gene argC (Ccur92_15850), UniProt A7H097, EC 1.2.1.38
  N-acetyl-L-glutamate 5-semialdehyde + phosphate + NADP(+) = N-acetyl-L-glutamyl 5-phosphate + NADPH + H(+) [RHEA:21588]
  Location: Cytoplasm
  Evidence for the pathway: by sequence model
